2-toluidine
Mus musculus, Comparative Toxicogenomics Database, MeSH C023622

2-toluidine results in increased expression of mRNA:
- Cyp2c29, Cyp2c50 (PMID 36870411)

2-toluidine results in increased expression of protein:
- CYP2C19 (PMID 36870411)
